Ortholog: sulfoquinovose mutarotase
KEGG ortholog K28636
EC: 5.1.3.43

## Pathways
* Sulfoquinovose metabolism (map00566)
* Metabolic pathways (map01100)

## Genes in model organisms
* Escherichia coli K-12 MG1655: yihR
